N6-O-disulfo-D-glucosamine (cpd27636) in ModelSEED biochemistry

formula C6H11NO11S2, charge -2, mass 339.0; SMILES O=S(=O)([O-])N[C@H]1C(O)O[C@H](COS(=O)(=O)[O-])[C@@H](O)[C@@H]1O; InChIKey DQTRACMFIGDHSN-IVMDWMLBSA-L

Synonyms: N,6-O-disulfo-D-glucosamine; N2-,6-disulfo-D-glucosamine

MetaCyc N6-O-disulfo-D-glucosamine

Formed in:
- H2O + 3-D-glucuronosyl-N2-,6-disulo-beta-D-glucosamine <=> GLUCURONATE + N6-O-disulfo-D-glucosamine (rxn17974, EC 3.2.1.56)
- H2O + 4-deoxy-beta-L-erythro-hex-4-enopyranuronosyl-(1,4)-D-N-sulfoglucosamine 6-O-sulfate <=> 5-Dehydro-4-deoxy-D-glucuronate + N6-O-disulfo-D-glucosamine (rxn44869, EC 3.2.1.56)
Consumed in:
- H2O + N6-O-disulfo-D-glucosamine => Sulfate + H+ + N-sulfo-D-glucosamine (rxn19571, EC 3.1.6.11)